MNXR115207: mitogen-activated protein kinase kinase

Reaction: H(+) (MNXM1) + ATP (MNXM3) + L-threonine residue (MNXM729162) = O-phospho-L-threonine residue (MNXM21336) + ADP (MNXM40333)
Mass and charge balanced.
Compounds:
- H(+) (MNXM1; mnx:PROTON), H, charge 1, SMILES [H+]
- ATP (MNXM3; chebi:30616), C10H12N5O13P3, charge -4, SMILES NC1=NC=NC2=C1N=CN2[C@@H]1O[C@H](COP(=O)([O-])OP(=O)([O-])OP(=O)([O-])[O-])[C@@H](O)[C@H]1O
- L-threonine residue (MNXM729162; chebi:30013), C4H7NO2*2, charge 0, SMILES [*]N[C@H](C([*])=O)[C@@H](C)O
- O-phospho-L-threonine residue (MNXM21336; chebi:61971), C4H8NO5P*2, charge 0, SMILES [*]N[C@H](C([*])=O)[C@@H](C)OP(=O)(O)O
- ADP (MNXM40333; chebi:456216), C10H12N5O10P2, charge -3, SMILES NC1=NC=NC2=C1N=CN2[C@@H]1O[C@H](COP(=O)([O-])OP(=O)([O-])[O-])[C@@H](O)[C@H]1O
EC numbers: 2.7.11.f; 2.7.12.2 (mitogen-activated protein kinase kinase)

The same reaction in each source database:
- MetaCyc 2.7.12.2-RXN: ATP + a [mitogen-activated protein kinase]-L-threonine = a [mitogen-activated protein kinase] L-threonine phosphate + ADP + H+
- MetaCyc RXN-14906: ATP + a [protein]-L-threonine => ADP + a [protein]-O-phospho-L-threonine + H+
- ModelSEED rxn47835: ATP + Proteins-L-Threonines = ADP + H+ + Protein-Phosphothreonines
